ABCC8 (Homo sapiens): relations recorded in PathBank
These relations were computed from reaction records, so a cited paper may support only one of the underlying steps.

ABCC8 catalyses a step that follows the step catalysed by SLC12A1 [PMID 7629105, 8640224, 9023774, 9230439, 9452476, 9831708 and 53 more].
ABCC8 catalyses a step that precedes the step catalysed by SLC12A1 [PMID 7629105, 8640224, 9023774, 9230439, 9355073, 9452476 and 55 more].